5'''-demethylclorobiocin (cpd46932) in ModelSEED biochemistry

formula C34H34ClN2O11, charge -1, mass 682.102; SMILES CO[C@@H]1[C@@H](OC(=O)c2ccc[nH]2)[C@@H](O)[C@H](Oc2ccc3c(=O)c(NC(=O)c4ccc(O)c(CC=C(C)C)c4)c([O-])oc3c2Cl)OC1(C)C; InChIKey IFCSWMVVSSHUPB-ZQZBKPNISA-M

Synonyms: novclobiocin 109

MetaCyc CPD-25608

Formed in:
- Descarbamoylnovobiocin + 1H-pyrrole-2-carbonyl-[CloN1 prolyl-carrier protein] <=> 5'''-demethylclorobiocin + a holo-[CloN1 prolyl-carrier protein] (rxn57913)
Consumed in:
- S-Adenosyl-L-methionine + Methylcobalamin + 5'''-demethylclorobiocin <=> L-Methionine + 5'-Deoxyadenosine + Clorobiocin + cob(III)alamin (rxn60179)